aurantio-obtusin
Mus musculus, Comparative Toxicogenomics Database, MeSH C000595611

Aurantio-obtusin results in increased expression of mRNA:
- Casp1, Ccl2, Il18, Il1b, Il6, Kcnn4, Nlrp3, Spn, Tnf (PMID 34718095)

Aurantio-obtusin results in increased expression of protein:
- Gpt, Il18, Il1b, Kcnn4, Nlrp3 (PMID 34718095)

Aurantio-obtusin results in decreased expression of mRNA:
- Hamp, Nfkb1, Xpo1 (PMID 34718095)

Aurantio-obtusin results in increased cleavage of protein:
- Casp3 (PMID 34718095)

Aurantio-obtusin results in decreased expression of protein:
- Rela (PMID 34718095)

Effects on cell and tissue processes:
- aurantio-obtusin results in increased inflammatory response, in Liver (PMID 34718095)
- aurantio-obtusin results in increased necrotic cell death, in Hepatocytes (PMID 34718095)
- aurantio-obtusin affects reactive oxygen species metabolic process, in Liver (PMID 34718095)
- [aurantio-obtusin affects reactive oxygen species metabolic process] which results in increased abundance of Reactive Oxygen Species, in Liver (PMID 34718095)
